HLTF (helicase-like transcription factor)
Signalling relations curated in SPIKE. Organism: Homo sapiens.

Downstream: HLTF inhibits (-) PCNA by ubiquitination [Motegi 2008, PMID 18719106]
Interacts with: BRF2 (Y2H) [PMID 17145710, 17353931]; CIAO1 (Y2H) [PMID 17145710, 17353931]; UBE2Z (Y2H) [PMID 19690564]; PHLDA3 (Y2H) [PMID 17145710, 17353931]; WBP4 [PMID 16055720]